Reaction catalysed:
- 2-hydroxy-4-oxobutane-1,2,4-tricarboxylate = 4-carboxy-2-hydroxy-cis,cis-muconate + H2O
Rhea reactions: 2-hydroxy-4-oxobutane-1,2,4-tricarboxylate = 4-carboxy-2-hydroxy-cis,cis-muconate + H2O (RHEA:17401)
Cofactors recorded on its proteins: Zn(2+) (1)

Swiss-Prot proteins (1 in 1 organisms):
- Pseudomonas putida (strain ATCC 47054 / DSM 6125 / CFBP 8728 / NCIMB 11950 / KT2440): galB (Q88JX8)

This is EC 4.2.1.83, 4-oxalmesaconate hydratase.
Other names: 4-carboxy-2-oxohexenedioate hydratase
Class: Lyases (EC 4.-.-.-) > Carbon-oxygen lyases (EC 4.2.-.-) > Hydro-lyases (EC 4.2.1.-)
Comments:
- This enzyme participates in the degradation of protocatechuate (via the meta-cleavage pathway), syringate and gallate, catalyzing the reaction in the opposite direction.
- It accepts the enol-form of 4-oxalomesaconate, 2-hydroxy-4-carboxy-hexa-2,4-dienedioate.
